a 5'-end diphospho-ribonucleoside in mRNA (cpd43131) in ModelSEED biochemistry

Formed in:
- H2O + a 5'-end (N(2),N(2),N(7)-trimethyl 5'-triphosphoguanosine)-(ribonucleoside) in mRNA <=> 2 H+ + (N(2),N(2),N(7))-trimethyl-GMP + a 5'-end diphospho-ribonucleoside in mRNA (rxn55852)
- H2O + a 5'-end (N(7)-methyl 5'-triphosphoguanosine)-ribonucleoside in mRNA <=> 2 H+ + 7-Methylguanosine 5'-phosphate + a 5'-end diphospho-ribonucleoside in mRNA (rxn55853)
- H2O + a 5'-end triphospho-ribonucleoside in mRNA <=> Phosphate + H+ + a 5'-end diphospho-ribonucleoside in mRNA (rxn56216)
Consumed in:
- GTP + H+ + a 5'-end diphospho-ribonucleoside in mRNA <=> PPi + a 5'-end (5'-triphosphoguanosine)-(ribonucleoside) in mRNA (rxn56218)
- 2 H+ + N(epsilon)-GMP-L-lysyl-[protein] + a 5'-end diphospho-ribonucleoside in mRNA <=> a 5'-end (5'-triphosphoguanosine)-(ribonucleoside) in mRNA + L-lysyl-[protein] (rxn56219)